Organism: Homo sapiens
Source: DisGeNet, disease

Members (12):
AIFM1, CNR1, DIABLO, FAAH, GDNF, HTT, IP6K2, MAOA, MAOB, OGG1, RCAN1, SLC29A1

Category: Huntington Disease, Late Onset